Receptor: IL4R+IL13RA1
Organism: Homo sapiens

Ligands in cell-cell communication lists:
- IL13 (Interleukin-13): listed by CellChatDB v2; IL4 signalling; secreted signaling; KEGG: hsa04060
- IL4 (Interleukin-4): listed by CellChatDB v2; IL4 signalling; secreted signaling; KEGG: hsa04060